Myxococin A, Myxococin B biosynthetic gene cluster from Myxococcus  fulvus MCy8288 (MIBiG BGC0002934)

Organism: Myxococcus  fulvus MCy8288 (NCBI taxon 33)
Biosynthetic class: ribosomal, RiPP (RiPP type Lanthipeptide; peptidases mfuT; precursor peptide mfuA, core LEGGHALLATTTTTQNSCSCPATTDAKDGGCACSC)
Locus: OP675477.1, positions 1-13090. Evidence linking the locus to the compound: Heterologous expression [doi:10.1021/jacs.3c06014]
Annotation: completeness complete, quality medium, entry pending.

Compounds
- Myxococin A: class Macrocyclic; moieties multiple thioether rings; bioactivity: antiinflammatory at 10.0 micromolar; structure evidence: MS/MS [doi:10.1021/jacs.3c06014]; Chemical derivatisation [doi:10.1021/jacs.3c06014]; NMR [doi:10.1021/jacs.3c06014]
- Myxococin B: class Macrocyclic; moieties multiple thioether rings; bioactivity: antiinflammatory at 10.0 micromolar; structure evidence: MS/MS [doi:10.1021/jacs.3c06014]; Chemical derivatisation [doi:10.1021/jacs.3c06014]; NMR [doi:10.1021/jacs.3c06014]

Genes, in cluster order
- mfuP (WOF00476.1; 564 aa, + strand): M61 family endopeptidase
- orf1 (WOF00477.1; 316 aa, + strand): putative secretion protein. predicted role: transport
- orf2 (WOF00478.1; 314 aa, + strand): RND efflux membrane fusion protein. predicted role: transport
- mfuT (WOF00479.1; 758 aa, + strand): WOF00479.1. predicted role: transport; domains Peptidase_C39
- mfuA (WOF00480.1; 62 aa, + strand): precursor peptide of myxococins
- mfuM (WOF00481.1; 1093 aa, + strand): class Ⅱ lanthipeptide synthetase. predicted role: biosynthetic; domains DUF4135, LANC_like
- mfuC (WOF00482.1; 411 aa, + strand): class Ⅰ lanthipeptide cyclase. predicted role: biosynthetic, additional; domains LANC_like
- mfuADH (WOF00483.1; 337 aa, + strand): alcohol dehydrogenase zinc-binding domain protein. predicted role: biosynthetic, additional; domain order PKS_ER
- orf3 (WOF00484.1; 109 aa, - strand): hypothetical protein
- orf4 (WOF00485.1; 198 aa, - strand): hypothetical protein

References: doi:10.1021/jacs.3c06014, doi:10.1038/s41467-023-38517-2